Vanillic Acid
Sus scrofa, Comparative Toxicogenomics Database, MeSH D014641

Vanillic Acid results in decreased activity of protein:
- PNLIP (PMID 23738459)
